Enzyme: SRC
Species: Gallus gallus
Database: iPTMnet
Note: the organism is that of the substrates

Substrates (phosphorylation sites) (3):
- IGF2BP1 (insulin like growth factor 2 mRNA binding protein 1): Y396 (UniProt); PMID 16306994
- PTK2 (protein tyrosine kinase 2): Y576 (UniProt); PMID 12370821
- SRC (SRC proto-oncogene, non-receptor tyrosine kinase): Y416 (UniProt); Y436 (UniProt); PMID 6273838, 8856081
